Organism: Prochlorococcus marinus (strain NATL1A)

Sub-pathway: pyridoxine 5'-phosphate from D-erythrose 4-phosphate
Step 5 of 5: Pyridoxine 5'-phosphate synthase, gene pdxJ (NATL1_14741), UniProt A2C3H1, EC 2.6.99.2
  3-amino-2-oxopropyl phosphate + 1-deoxy-D-xylulose 5-phosphate = pyridoxine 5'-phosphate + phosphate + 2 H2O + H(+) [RHEA:15265]
  Location: Cytoplasm
  Function: Catalyzes the complicated ring closure reaction between the two acyclic compounds 1-deoxy-D-xylulose-5-phosphate (DXP) and 3-amino-2-oxopropyl phosphate (1-amino-acetone-3-phosphate or AAP) to form pyridoxine 5'-phosphate (PNP) and inorganic phosphate.
  Evidence for the pathway: by sequence model

Pathway: pyridoxine 5'-phosphate biosynthesis (cofactor biosynthesis) in Prochlorococcus marinus (strain NATL1A).
